Alveolar collapse
Key event 1673, AOP-Wiki

Level of organisation: Cellular
Upstream events: Inhibition of lung surfactant function
Downstream events: Reduced tidal volume; Decrease, Lung function; Loss of alveolar capillary membrane integrity
Taxa (evidence): human (high), mouse (high), rat (moderate)
Life stages: All life stages (high)
Sex: Mixed (high)

Part of:
- Lung surfactant function inhibition leading to decreased lung function (AOP 302, as key event)

How it works:
At the end of expiration, the alveoli are at their minimum volume, and the surface tension is at its lowest. If the surface tension is not sufficiently low at this point, the forces pulling the walls of the alveoli together during expiration cannot be overcome, and the alveoli might collapse (Notter and Wang 1997). Collapsed alveoli may however be re-opened by the force of air drawn into the lungs during inhalation. As breathing is continuous, the same alveoli can collapse and re-open repeatedly. The consequence of alveolar collapse can be observed as atelectasis upon histological examination, or can be indirectly inferred by reduced tidal volume or perfusion/ventilation mismatch (further details in the “Measurements of alveolar collapse” section).

How it is measured or detected:
There are approximately 480 million alveoli in the lungs (Ochs, Nyengaard et al. 2004). Alveolar collapse and re-opening can only happen in intact lungs in a living organism and thus cannot be measured in vitro. Further, because of their small diameter of approximately 200 µm in diameter (Ochs, Nyengaard et al. 2004), it is virtually impossible to measure the collapse and re-opening at the level of individual alveoli with any certainty. However, areas of atelectasis can be observed in experimental animals after staining of lung tissue from exposed animals (Jefferies, Kawano et al. 1988, Yamashita and Tanaka 1995, Nørgaard, Larsen et al. 2010).

Taxonomic applicability:
The applicability domain is restricted to the groups of organisms where the structure and the functioning of the pulmonary system, including the alveoli, are conserved and relevant.

References:
Jefferies, A. L., T. Kawano, S. Mori and R. Burger (1988). "Effect of increased surface tension and assisted ventilation on 99mTc-DTPA clearance." J Appl Physiol (1985) 64(2): 562-568.
Notter, R. H. and Z. D. Wang (1997). "Pulmonary surfactant: Physical chemistry, physiology, and replacement." Reviews in Chemical Engineering 13(4): 1-118.
Nørgaard, A. W., S. T. Larsen, M. Hammer, S. S. Poulsen, K. A. Jensen, G. D. Nielsen and P. Wolkoff (2010). "Lung damage in mice after inhalation of nanofilm spray products: the role of perfluorination and free hydroxyl groups." Toxicol Sci 116(1): 216-224.
Ochs, M., J. R. Nyengaard, A. Jung, L. Knudsen, M. Voigt, T. Wahlers, J. Richter and H. J. Gundersen (2004). "The number of alveoli in the human lung." Am J Respir Crit Care Med 169(1): 120-124.
Yamashita, M. and J. Tanaka (1995). "Pulmonary Collapse and Pneumonia Due to Inhalation of a Waterproofing Aerosol in Female Cd-1 Mice." Journal of Toxicology-Clinical Toxicology 33(6): 631-637.